Relations of Homo sapiens IL2RG in Comparative Toxicogenomics Database, through Pathway Commons

IL2RG is affected by Delta(9)-tetrahydrocannabinol [PMID 32272438]; N(alpha)-methyl-L-tryptophan [PMID 31054353]; Resveratrol [PMID 23557933]; acetylsalicylic acid [PMID 15928584]; aflatoxin B1 [PMID 27153756]; all-trans-retinoic acid [PMID 33167477]; aripiprazole [PMID 31476115]; benzo[a]pyrene [PMID 27901495]; calcitriol [PMID 16129123, 21592394]; clothianidin [PMID 31626844]; fluvastatin [PMID 16996129]; nickel atom [PMID 25583101]; ozone [PMID 17095637, 31476115]; paracetamol [PMID 26690555]; prostaglandin E2 [PMID 19812686]; silicon dioxide [PMID 23221170, 25351596, 29341224]; testosterone [PMID 21592394]; zoledronic acid [PMID 16996129].